Transport systems of one family in the Transporter Classification Database (Porters (uniporters, symporters, antiporters)).

Citrate:Na+ symporter, CitS. Kebbel et al. 2013 presented the three-dimensional map of dimeric CitS obtained with electron crystallography. Each monomer has 13 alpha-helical transmembrane segments; six are organized in a distal helix cluster and seven in the central dimer interface domain. Based on structural analyses and comparison to VcINDY, a molecular model with assigned helices, a model with internal structural symmetry was proposed. Projections of CitS in several conformational states induced by the presence and absence of sodium and citrate as substrates were also proposed. Citrate binding induces a defined movement of alpha helices within the distal helical cluster. Kebbel et al. 2013 proposed a substrate translocation site and conformational changes that are in agreement with the "alternating access" model. The loop between TMSs VIII and IX folds into an amphipathic surface helix (Sobczak and Lolkema 2005).
  Example: CitS of Klebsiella pneumoniae [Bacteria]
  Substrates: citrate salt
  Protein: citS (P31602) - Citrate/sodium symporter - Klebsiella pneumoniae - 11 TMS - Cell membrane / Multi-pass membrane protein
  Structures: 5X9R, 5XAR, 5XAS, 5XAT
  PMIDs: 1577734, 8810332

CitS or CitT of Salmonella enterica (typhi) of 446 aas with 11 or 12 TMSs. It shows narrow substrate specificity and is very specific, transporting only citrate and to a low extent citromalate (Bandell et al. 1997). Also Na+ can be replaced by Li+, but only at very high concentrations.
  Example: CitS of Salmonella enterica [Bacteria, Pseudomonadati, Pseudomonadota]
  Substrates: citrate salt
  Protein: citS (P0A2F9) - Citrate/sodium symporter - Salmonella typhi - 11 TMS - Cell inner membrane / Multi-pass membrane protein

L-Malate permease Bacteria MaeP of Streptococcus bovis
  Substrates: (S)-malate(2-)
  Protein: Q53787 - MaeP aka MALP - Streptococcus bovis - 12 TMS - Cell membrane / Multi-pass membrane protein
  PMIDs: 8702261

Malate:lactate antiporter (substrates include: S-lactate, R-lactate, S-malate and S-citramalate) Bacteria MaeP of Lactococcus lactis
  Substrates: citramalate(2-), malate(2-), lactate
  Protein: mleP (O07032) - Malate transporter MleP - Lactococcus lactis subsp. lactis (strain IL1403) (Streptococcus lactis) - 13 TMS - Cell outer membrane
  PMIDs: 11337471

Malate:Na+ symporter Bacteria YufR of Bacillus subtilis
  Substrates: sodium(1+), malate(2-)
  Protein: maeN (O05256) - Na(+)-malate symporter - Bacillus subtilis (strain 168) - 12 TMS - Cell membrane / Multi-pass membrane protein
  PMIDs: 9274030, 9384377, 10903309, 12949159

L-malate/citrate:H+ symporter (electroneutral)BacteriaCimH (YxkJ) of Bacillus subtilis
  Substrates: hydron, citrate salt, (S)-malate(2-)
  Protein: cimH (P94363) - Citrate/malate-proton symporter - Bacillus subtilis (strain 168) - 11 TMS - Cell membrane / Multi-pass membrane protein
  PMIDs: 8969509, 9384377, 11566984

Citrate:acetate antiporter, CitWBacteriaCitW of Klebsiella pneumoniae
  Substrates: citrate salt, acetate
  Protein: Q8VS41 - CitW - Klebsiella pneumoniae - 13 TMS - Cell membrane / Multi-pass membrane protein
  PMIDs: 11948157

Electrogenic citrate:L-lactate exchanger, CitP or CitN (Pudlik and Lolkema 2012).
  Example: CitN of Lactococcus lactis [Bacteria]
  Substrates: citrate salt, (S)-lactate
  Protein: citP (P21608) - Citrate transporter CitP - Lactococcus lactis subsp. lactis (Streptococcus lactis) - 13 TMS - Cell membrane / Multi-pass membrane protein
  PMIDs: 2120190

Citrate:lactate antiporter (substrates include: citrate, S-citramalate, S-malate, 2-hydroxylisobutyrate and R-lactate) Bacteria CitP of Leuconostoc mesenteroides
  Substrates: citrate salt, citramalate(2-), lactate
  Protein: citP (Q48769) - Citrate transporter CitP - Leuconostoc mesenteroides subsp. mesenteroides - 13 TMS - Cell membrane / Multi-pass membrane protein

Name of this entry: The 2-Hydroxycarboxylate Transporter (2-HCT) Family (TC 2.A.24).